Disease: HMG-CoA synthase deficiency
KEGG disease H01123
Category: Inherited metabolic disorder, Mitochondrial disease

HMG-CoA synthase (HMGCS) deficiency is an autosomal recessive disorder of ketogenesis. Two isoforms of HMGCS are found in higher eukaryotes: the cytosolic HMGCS1 and mitochondrial HMGCS2. Mitochondrial HMGCS2 is involved in hepatic ketogenesis, and HMGCS2 deficiency causes hypoketotic hypoglycaemia after prolonged fasting. To date, no mutations have been identified in the human cytosolic HMGCS1.

## Genes
HMGCS2 (3-hydroxy-3-methylglutaryl-CoA synthase 2)

## Pathways
Butanoate metabolism (hsa00650)
Valine, leucine and isoleucine degradation (hsa00280)

## Classification
Human diseases in ICD-11 classification > 05 Endocrine, nutritional or metabolic diseases > Metabolic disorders > Inborn errors of metabolism > 5C52  Inborn errors of lipid metabolism

## Cross-references
ICD-11: 5C52.02
MeSH: C567784
OMIM: 605911

## References
Aledo R et al. Genetic basis of mitochondrial HMG-CoA synthase deficiency. Hum Genet 109:19-23 (2001) doi:10.1007/s004390100554
Sass JO. Inborn errors of ketogenesis and ketone body utilization. J Inherit Metab Dis 35:23-8 (2012) doi:10.1007/s10545-011-9324-6
Shafqat N et al. Crystal structures of human HMG-CoA synthase isoforms provide insights into inherited ketogenesis disorders and inhibitor design. J Mol Biol 398:497-506 (2010) doi:10.1016/j.jmb.2010.03.034
Bouchard L et al. Mitochondrial 3-hydroxy-3-methylglutaryl-CoA synthase deficiency: clinical course and description of causal mutations in two patients. Pediatr Res 49:326-31 (2001) doi:10.1203/00006450-200103000-00005
